erythronate-4-phosphate dehydrogenase (Erythronate-4-phosphate dehydrogenase, pdxB, UniProt Q02JM2)

Organism: Pseudomonas aeruginosa UCBPP-PA14
EC: 1.1.1.290

Function
Catalyzes the oxidation of erythronate-4-phosphate to 3-hydroxy-2-oxo-4-phosphonooxybutanoate.